3',5'-dimethoxyflavone
Mus musculus, Comparative Toxicogenomics Database, MeSH C503867

Interactions in context:
- 3',5'-dimethoxyflavone inhibits the reaction [Tetrachlorodibenzodioxin results in increased activity of AHR protein] (PMID 12644593)
